Pathway figure: Cardiac Fibroblast GLS1 Expression by Scleraxis
Paper: Regulation of Cardiac Fibroblast GLS1 Expression by Scleraxis. Sikta Chattopadhyaya, et al. Cells. 2022 May;11(9):1471. PMC9101234, F6
Candidate Homo sapiens genes, from OCR of the figure and alias matching: ACOT2, ALDOC, GLS, GPT
Candidate Mus musculus genes, from OCR of the figure and alias matching: Acot2, Aldoc, Gls, Gpt

Caption: Scleraxis (red text) regulation of gene expression in fibrosis. Extracellular matrix (ECM) synthesis and processing require large quantities of ATP, which may be derived from various intracellular metabolic pathways, including fatty acid b-oxidation, glycolysis, glucose oxidation, and glutaminolysis. Key enzymes of each pathway are depicted, including those of glutaminolysis (green text). Red arrows highlight mechanisms that may contribute to cardiac fibrosis: scleraxis regulates GLS1 expression, per the present results, and shows evidence of regulation of other glutaminolysis enzyme genes. Scleraxis also directly transactivates a variety of pro-fibrotic genes, including ECM components Col1α2 and EDA-Fn; thus, scleraxis may regulate fibrosis by controlling both ECM gene expression and glutaminolysis genes to provide the energy necessary to support fibrosis.
